UDP-N-acetyl-β-L-quinovosamine biosynthesis

Source: MetaCyc pathway diagram

Identifier: PWY-7331

Processes:
1. UDP-N-acetyl-α-D-glucosamine => UDP-2-acetamido-2,6-dideoxy-β-L-arabino-hex-4-ulose + H2O
   catalysed by: PseB; WbvB; PseB (needs or is activated by NADP+) (inhibited by UDP-α-D-galactose); WbjB
2. UDP-2-acetamido-2,6-dideoxy-β-L-arabino-hex-4-ulose => UDP-2-acetamido-2,6-dideoxy-β-L-lyxo-4-hexulose
   catalysed by: WbjC; WbvR
3. NAD(P)H + UDP-2-acetamido-2,6-dideoxy-β-L-lyxo-4-hexulose + H+ => NAD(P)+ + UDP-N-acetyl-β-L-rhamnosamine
   catalysed by: WbvR
4. UDP-N-acetyl-β-L-rhamnosamine => UDP-N-acetyl-β-L-quinovosamine
   catalysed by: WbvD
